Organism: Bacteroides thetaiotaomicron VPI-5482
Source: RegPrecise 3
Regulator type: Transcription factor
Regulation mode: activator
Size: 8 genes in 1 operons
Method: comparative genomics reconstruction; positions are relative to the first gene's start codon

Regulated operons:
- susC_Ogl-1-susD_Ogl-1-susC_Ogl-2-susD_Ogl-2-bcsZ-glpR1-bglA-chiA. Site: TTGTGCACCT-(11)-TATTGCACGT at -214 (score 10.8). Genes: susC_Ogl-1 (BT2818): TonB-dependent outer membrane transporter of O-glycans oligomers; susD_Ogl-1 (BT2819): Outer membrane polysaccharide binding protein for O-glycans oligomers; susC_Ogl-2 (BT2820): TonB-dependent outer membrane transporter of O-glycans oligomers; susD_Ogl-2 (BT2821): Outer membrane polysaccharide binding protein for O-glycans oligomers; bcsZ (BT2822): Predicted endoglucanase; glpR1 (BT2823): Predicted receptor for glycosylated proteins; bglA (BT2824): Endo-beta-1,3-1,4 glucanase; Lichenase (EC 3.2.1.73); chiA (BT2825): Chitinase (EC 3.2.1.14).

Regulon: HTCS_Ogl-1 regulon
Biological process: O-glycans utilization
Effector: O-glycans
Regulator family: [Other]
Regulator locus tag: BT2826
Regulog: HTCS_Ogl-1 - Bacteroidaceae
